SLC1A6 (solute carrier family 1 (high affinity aspartate/glutamate transporter), member 6)
Signalling relations curated in SPIKE. Organism: Homo sapiens.

Interacts with: ARIH2 (IP) [PMID 16169070]